Targeting the interleukin (IL)-17 signaling pathway
New and emerging biologic therapies for moderate-to-severe plaque psoriasis: mechanistic rationales and recent clinical data for IL-17 and IL-23 inhibitors. Anthony A Gaspari, et al. Dermatol Ther. 2015 Jul;28(4):179-193. PMC4657465, F2

Targeting the interleukin (IL)-17 signaling pathway. IL-17RC and IL-17RA are subunits of the IL-17 receptor, which is present on various cell types including keratinocytes, dendritic cells, dermal fibroblasts, and endothelial cells. Secukinumab, a fully human immunoglobulin (Ig)G1κ monoclonal antibody, and ixekizumab, a humanized IgG4 monoclonal antibody, target the cytokine IL-17A. These agents prevent inflammatory-mediated effects by neutralizing IL-17 and therefore inhibit the binding of IL-17A to its receptor. Brodalumab is a human IgG2 monoclonal antibody that binds to IL-17RA, thereby blocking signaling of IL-17 via its receptor. Another agent, RG7624, is a fully human IgG1 monoclonal antibody against both IL-17A and IL-17F. All four agents are in clinical development for the treatment of psoriasis, with secukinumab and ixekizumab being the furthest along (–). Reprinted by permission from Macmillan Publishers Ltd: Nat Rev Drug Discov 12: 815–816, © 2013.

Possible Homo sapiens genes, matched automatically to the figure's text: IL17A, IL17F, IL17RC, IL17RA
